Placenta hydrolysate
KEGG drug D08252
Also called: Laennec (TN)

Efficacy:
* Liver function improving agent

Classification:
* Therapeutic category of drugs in Japan > 3  Agents affecting metabolism > 32  Nutrients, tonics > 325  Protein and amino acid preparations > 3259  Others
* Risk category of Japanese OTC drugs > Second-class OTC drugs > Crude drugs > Chorionic villi hydrolysate
* Risk category of Japanese OTC drugs > Second-class OTC drugs > Crude drugs > Placenta hydrolysate
* Risk category of Japanese OTC drugs > Third-class OTC drugs > Crude drugs > Chorionic villi hydrolysate

Comment:
* Therapeutic category: 3259
* Product: D08252<JP>

Cross-references:
* PubChem: 96024940
